Pathway figure: Representative inflammatory mechanisms leading to NETosis
Paper: The Crosstalk Between NETs and the Complement Cascade: An Overview in Nephrological Autoimmune Disease. Xhuliana Kajana, et al. Int J Mol Sci. 2025 Mar;26(6). PMC11943363, F1

Caption: Representative inflammatory mechanisms leading to NETosis. Neutrophils are activated by damage-associated molecular patterns (DAMPs) and pathogen-associated molecular patterns (PAMPs) through binding with Toll-like receptor (TLR) or IgG-Fc receptors, with consequent release of Ca2+ by the ER. The cytoplasmic increase of Ca2+ activates the protein Kinase-C (PKC) through the RAF–MEK–MAPK/ERK pathway, a critical intracellular signaling pathway that regulates cell proliferation, differentiation, survival, and apoptosis. Ca2+ influx and PKC activation have pivotal roles in stimulating NADPH oxidase activity on the cell surface, promoting the production of reactive oxygen species (ROSs). The increase in ROSs induces the release of enzymes such as neutrophil elastase (NE) and myeloperoxidase (MPO). These, together with peptidyl arginine deiminase 4 (PAD4) are commonly localized in the nucleus and involved in chromatin decondensation. The NET produced from neutrophils is therefore composed of DNA, histones, other nuclear components, and intracellular enzymes such as NE and MPO
